Reaction: diphosphate (MNXM11) + squalene (MNXM1363956) + NADP(+) (MNXM5) = H(+) (MNXM1) + presqualene diphosphate (MNXM738583) + NADPH (MNXM738702)
Mass and charge balanced.
Compounds:
- diphosphate (MNXM11; chebi:33019), HO7P2, charge -3, SMILES [H]OP(=O)([O-])OP(=O)([O-])[O-]
- squalene (MNXM1363956; chebi:15440), C30H50, charge 0, SMILES CC(C)=CCC/C(C)=C/CC/C(C)=C/CC/C=C(\C)CC/C=C(\C)CCC=C(C)C
- NADP(+) (MNXM5; chebi:58349), C21H25N7O17P3, charge -3, SMILES NC(=O)C1=CC=C[N+]([C@@H]2O[C@H](COP(=O)([O-])OP(=O)([O-])OC[C@H]3O[C@@H](N4C=NC5=C4N=CN=C5N)[C@H](OP(=O)([O-])[O-])[C@@H]3O)[C@@H](O)[C@H]2O)=C1
- H(+) (MNXM1; mnx:PROTON), H, charge 1, SMILES [H+]
- presqualene diphosphate (MNXM738583; metacycM:CPD-465), C30H49O7P2, charge -3, SMILES CC(C)=CCC/C(C)=C/CC/C(C)=C/[C@H]1[C@H](COP(=O)([O-])OP(=O)([O-])[O-])[C@]1(C)CC/C=C(\C)CCC=C(C)C
- NADPH (MNXM738702; chebi:57783), C21H26N7O17P3, charge -4, SMILES NC(=O)C1=CN([C@@H]2O[C@H](COP(=O)([O-])OP(=O)([O-])OC[C@H]3O[C@@H](N4C=NC5=C4N=CN=C5N)[C@H](OP(=O)([O-])[O-])[C@@H]3O)[C@@H](O)[C@H]2O)C=CC1

The same reaction in each source database:
- MetaCyc: squalene + diphosphate + NADP+ <= presqualene diphosphate + NADPH + H+
- ModelSEED: NADPH + Presqualene diphosphate = NADP + PPi + Supraene

Names: presqualene-diphosphate diphosphate-lyase (reducing, squalene-forming); R02872; SQS; Squalene synthetase; farnesyl-diphosphate farnesyltransferase; farnesyl-diphosphate:farnesyl-diphosphate farnesyltransferase; farnesyltransferase; presqualene synthase; presqualene-diphosphate synthase; squalene synthase; squalene synthetase; RXN66-281.r; RXN66-281.e.maizeexp.NADP_NADPH; Botryococcus squalene synthase
EC numbers: 1.3.1.96 (Botryococcus squalene synthase); 2.5.1.21 (squalene synthase)
Source identifiers: MetaCyc RXN-13724, ModelSEED rxn02062, ModelSEED rxn26891, ModelSEED rxn38677
MetaNetX MNXR146470
